Pathway figure: Intricate signaling interactions between cancer-associated fibroblasts (CAFs) and cancer cells, highlighting key pathways involved in tumor progression, proliferation, migration, and metastasis
Paper: Precision nanomedicine: navigating the tumor microenvironment for enhanced cancer immunotherapy and targeted drug delivery. Hussein Sabit, et al. Mol Cancer. 2025;24(NA). PMC12131435, F8
Possible Homo sapiens genes, matched automatically to the figure's text: HGF, PTEN, IGF2, CXCL12, NODAL, CXCL5, PDK1, BMP2, MTOR, SMAD2, SMAD3, VCAM1, CD44, GFER, EGFR, SRF, FAS, IL32, POSTN, EREG

Caption: The intricate signaling interactions between cancer-associated fibroblasts (CAFs) and cancer cells, highlighting key pathways involved in tumor progression, proliferation, migration, and metastasis. The PI3 K/AKT/mTOR and ERK signaling cascades are prominently depicted, showing their roles in cellular proliferation, stemness, and invasion. PIP2-PIP3 conversion by PI3 K and its regulation by PTEN influence downstream mTOR activation, facilitating tumor growth and CAF transformation. Additionally, cancer-derived factors such as CXCL12, IL-32, and POSTN promote EMT and metastatic potential through JNK, p38, and ERK1/2 signaling. The interplay between CAF-secreted factors and cancer cells fosters an immunosuppressive and tumor-promoting microenvironment. This schematic underscores the importance of targeting CAF-cancer cell crosstalk to develop effective therapeutic interventions. The figure is created with BioRender
